GMP biosynthesis in Cupriavidus pinatubonensis (strain JMP 134 / LMG 1197) (Cupriavidus necator (strain JMP 134))

Class: Purine metabolism

Sub-pathway: GMP from XMP (L-Gln route)
Step 1 of 1: GMP synthase [glutamine-hydrolyzing], gene guaA (Reut_A1854), UniProt Q470G4, EC 6.3.5.2
  XMP + L-glutamine + ATP + H2O = GMP + L-glutamate + AMP + diphosphate + 2 H(+) [RHEA:11680]
  Evidence for the pathway: by sequence model
